Pathway: AMP biosynthesis via de novo pathway
Organism: Mycobacterium sp. (strain JLS)

Class: Purine metabolism

Sub-pathway: AMP from IMP
Step 1 of 2: Adenylosuccinate synthetase, gene purA (Mjls_0504), UniProt A3PTT9, EC 6.3.4.4
  IMP + L-aspartate + GTP = N(6)-(1,2-dicarboxyethyl)-AMP + GDP + phosphate + 2 H(+) [RHEA:15753]
  Cofactors: Mg(2+)
  Location: Cytoplasm
  Function: Plays an important role in the de novo pathway of purine nucleotide biosynthesis. Catalyzes the first committed step in the biosynthesis of AMP from IMP.
  Evidence for the pathway: by sequence model
